Type: protein
Organism: Homo sapiens

Targets:
- [this protein] down-regulates the activity of YAP/TAZ (protein family) by binding. PMID 21205866
- [this protein] down-regulates WWTR1 by relocalization. PMID 21205866, PMID 23431053
- [this protein] down-regulates YAP1 by relocalization. PMID 21205866, PMID 21808241

Regulator: AMOT
Identifier: Q4VCS5
Protein name: Angiomotin